MNXR131437: reaction in the MetaNetX namespace

Reaction: S-adenosyl-L-homocysteine + N-Acetyl-8-O-methyl-neuraminyl alpha2,3-lactose = (S)-S-adenosyl-L-methionine + N-Acetylneuraminyl alpha-2,3-lactose
Not balanced or not checked.
Compounds:
- S-adenosyl-L-homocysteine (MNXM1102167; chebi:57856), C14H20N6O5S, charge 0, SMILES NC1=NC=NC2=C1N=CN2[C@@H]1O[C@H](CSCC[C@H]([NH3+])C(=O)[O-])[C@@H](O)[C@H]1O
- N-Acetyl-8-O-methyl-neuraminyl alpha2,3-lactose (MNXM168437; sabiorkM:27900)
- (S)-S-adenosyl-L-methionine (MNXM1363766; chebi:142094), C15H23N6O5S, charge 1, SMILES C[S@@+](CC[C@H]([NH3+])C(=O)[O-])C[C@H]1O[C@@H](N2C=NC3=C2N=CN=C3N)[C@H](O)[C@@H]1O
- N-Acetylneuraminyl alpha-2,3-lactose (MNXM168507; sabiorkM:27901)
EC numbers: 2.1.1

The same reaction in each source database:
- SABIO-RK 12678: S-Adenosyl-L-methionine + N-Acetylneuraminyl alpha-2,3-lactose = S-Adenosyl-L-homocysteine + N-Acetyl-8-O-methyl-neuraminyl alpha2,3-lactose
